L-leucine biosynthesis in Bordetella pertussis (strain Tohama I / ATCC BAA-589 / NCTC 13251)

Class: Amino-acid biosynthesis

Sub-pathway: L-leucine from 3-methyl-2-oxobutanoate
Step 2 of 4: 3-isopropylmalate dehydratase large subunit, gene leuC (BP1481), UniProt Q7VY75, EC 4.2.1.33
  (2R,3S)-3-isopropylmalate = (2S)-2-isopropylmalate [RHEA:32287]
  Cofactors: [4Fe-4S] cluster
  Evidence for the pathway: by sequence model
Step 2 of 4: 3-isopropylmalate dehydratase small subunit 1, gene leuD1 (BP1356), UniProt Q7VYI1, EC 4.2.1.33
  (2R,3S)-3-isopropylmalate = (2S)-2-isopropylmalate [RHEA:32287]
  Function: Catalyzes the isomerization between 2-isopropylmalate and 3-isopropylmalate, via the formation of 2-isopropylmaleate.
  Evidence for the pathway: by sequence model
Step 2 of 4: 3-isopropylmalate dehydratase small subunit 2, gene leuD2 (BP1482), UniProt Q7VY74, EC 4.2.1.33
  (2R,3S)-3-isopropylmalate = (2S)-2-isopropylmalate [RHEA:32287]
  Function: Catalyzes the isomerization between 2-isopropylmalate and 3-isopropylmalate, via the formation of 2-isopropylmaleate.
  Evidence for the pathway: by sequence model
Step 3 of 4: 3-isopropylmalate dehydrogenase, gene leuB (BP1483), UniProt Q7VY73, EC 1.1.1.85
  (2R,3S)-3-isopropylmalate + NAD(+) = 4-methyl-2-oxopentanoate + CO2 + NADH [RHEA:32271]
  Cofactors: Mg(2+), Mn(2+)
  Location: Cytoplasm
  Function: Catalyzes the oxidation of 3-carboxy-2-hydroxy-4-methylpentanoate (3-isopropylmalate) to 3-carboxy-4-methyl-2-oxopentanoate. The product decarboxylates to 4-methyl-2 oxopentanoate.
  Evidence for the pathway: by sequence model
